Mitogen-activated protein kinase (MAPK) pathway in BRAF V600E-mutated metastatic colorectal cancer (mCRC)
BRAF-Mutated Colorectal Cancer: Clinical and Molecular Insights. Francesco Caputo, et al. Int J Mol Sci. 2019 Nov;20(21):5369. PMC6861966, F1

Mitogen-activated protein kinase (MAPK) pathway in BRAF V600E-mutated metastatic colorectal cancer (mCRC). RAS activates the RAF family proteins (ARAF, BRAF, and CRAF). Activated RAF proteins lead to phosphorylation and activation of MEK1/2 proteins, which subsequently phosphorylate and activate ERKs, leading to cell growth.

Candidate Homo sapiens genes, from OCR of the figure and alias matching: BRAF, MAPK1, MAPK3, MAP2K1, MAP2K2, HRAS, KRAS, NRAS
